MNXR96739: Citrate transport via ABC system

Reaction: citrate [side 1] + H(+) [side 1] + ADP [side 1] + phosphate [side 1] = citrate [side 2] + ATP [side 1] + H2O [side 1]
Mass and charge balanced. Transport between compartments.
Compounds:
- citrate (MNXM1107752; chebi:16947), C6H5O7, charge -3, SMILES O=C([O-])CC(O)(CC(=O)[O-])C(=O)[O-]
- H(+) (MNXM1; mnx:PROTON), H, charge 1, SMILES [H+]
- ADP (MNXM40333; chebi:456216), C10H12N5O10P2, charge -3, SMILES NC1=NC=NC2=C1N=CN2[C@@H]1O[C@H](COP(=O)([O-])OP(=O)([O-])[O-])[C@@H](O)[C@H]1O
- phosphate (MNXM9; chebi:43474), HO4P, charge -2, SMILES [H]OP(=O)([O-])[O-]
- ATP (MNXM3; chebi:30616), C10H12N5O13P3, charge -4, SMILES NC1=NC=NC2=C1N=CN2[C@@H]1O[C@H](COP(=O)([O-])OP(=O)([O-])OP(=O)([O-])[O-])[C@@H](O)[C@H]1O
- H2O (WATER; mnx:WATER), H2O, charge 0, SMILES [H]O[H]

The same reaction in each source database:
- BiGG CITabc (Citrate transport via ABC system): ADP C10H12N5O10P2 [cytosol] + Citrate [cytosol] + H+ [cytosol] + Phosphate [cytosol] = ATP C10H12N5O13P3 [cytosol] + H2O H2O [cytosol] + Citrate [extracellular]
- ModelSEED rxn10842 (citrate transport via ABC system; CITabc): H2O [inside] + ATP [inside] + Citrate [outside] = ADP [inside] + Phosphate [inside] + H+ [inside] + Citrate [inside]
